Reactions with no subsystem in Corynebacterium striatum (part 2 of 8)
Subsystem of iCstr1054FB23 (BioModels MODEL2304270001), a genome-scale metabolic model of Corynebacterium striatum. It holds 1228 reactions and 418 genes.

140. Acyl CoA dehydrogenase  cis tetradec 7 enoyl CoA
   FAD + Tetradecenoyl-CoA (n-C14:1CoA) <-> FADH2 + Trans cis tetradeca 2 7 dienoyl CoA + 6 H+  (default)

141. 3 hydroxyacyl CoA dehydratase  3 hydroxy  7Z  tetradecenyl CoA
   S 3 hydroxy 7Z tetradecenyl CoA <-> H2O + Trans cis tetradeca 2 7 dienoyl CoA  (default)
   Genes: I6I11_00350

142. Fatty-acid-CoA thioesterase (tetradecenoate)
   H2O + Tetradecenoyl-CoA (n-C14:1CoA) -> CoA + 5 H+ + Tetradecenoate (n-C14:1)  (default)
   Genes: I6I11_03225
   MetaNetX MNXR99130

143. 2-acyl-glycerophospho-ethanolamine acyltransferase (n-C14:1)
   2-Acyl-sn-glycero-3-phosphoethanolamine (n-C14:1) + ATP + Tetradecenoate (n-C14:1) -> AMP + Phosphatidylethanolamine (ditetradec-7-enoyl, n-C14:1) + Diphosphate  (default)
   MetaNetX MNXR94759

144. Phosphatidylethanolamine transport via ABC system (n-C14:1, periplasm)
   ATP + H2O + Phosphatidylethanolamine (ditetradec-7-enoyl, n-C14:1) -> ADP + H+ + Phosphatidylethanolamine (ditetradec-7-enoyl, n-C14:1) + Phosphate  (default)
   Genes: I6I11_02695 or I6I11_05555
   MetaNetX MNXR102443

145. Phospholipase A1 (phosphatidylethanolamine, n-C14:1) (periplasm)
   H2O + Phosphatidylethanolamine (ditetradec-7-enoyl, n-C14:1) -> 2-Acyl-sn-glycero-3-phosphoethanolamine (n-C14:1) + H+ + Tetradecenoate (n-C14:1)  (default)
   MetaNetX MNXR102976

146. 2-Acyl-sn-glycero-3-phosphoethanolamine (n-C14:1) transporter via facilitated diffusion (periplasm)
   2-Acyl-sn-glycero-3-phosphoethanolamine (n-C14:1) (2agpe141_p) -> 2-Acyl-sn-glycero-3-phosphoethanolamine (n-C14:1) (2agpe141_c)  (default)
   MetaNetX MNXR94752

147. Phosphatidate transport via ABC system (n-C14:1, periplasm)
   ATP + H2O + 1,2-ditetradec-7-enoyl-sn-glycerol 3-phosphate -> ADP + H+ + 1,2-ditetradec-7-enoyl-sn-glycerol 3-phosphate + Phosphate  (default)
   Genes: I6I11_02695 or I6I11_05555
   MetaNetX MNXR102306

148. Cardiolipin synthase (periplasmic, n-C16:0)
   2 Phosphatidylglycerol (dihexadecanoyl, n-C16:0) <-> Cardiolipin (tetrahexadecanoyl, n-C16:0) + Glycerol  (default)
   Genes: I6I11_07165
   MetaNetX MNXR96784

149. Cardiolipin hydrolase (periplasm, n-C16:0)
   Cardiolipin (tetrahexadecanoyl, n-C16:0) + H2O -> H+ + 1,2-dihexadecanoyl-sn-glycerol 3-phosphate + Phosphatidylglycerol (dihexadecanoyl, n-C16:0)  (default)
   MetaNetX MNXR96777

150. Phosphatidate phosphatase (periplasmic, n-C16:0), EC 3.1.3.4
   H2O + 1,2-dihexadecanoyl-sn-glycerol 3-phosphate -> 1,2-Diacyl-sn-glycerol (dihexadecanoyl, n-C16:0) + Phosphate  (default)
   MetaNetX MNXR102350

151. 1,2 diacylglycerol transport via flipping (periplasm to cytoplasm, n-C16:0)
   1,2-Diacyl-sn-glycerol (dihexadecanoyl, n-C16:0) (12dgr160_p) -> 1,2-Diacyl-sn-glycerol (dihexadecanoyl, n-C16:0) (12dgr160_c)  (default)
   MetaNetX MNXR94678

152. Diacylglycerol kinase (n-C16:0), EC 2.7.1.107
   1,2-Diacyl-sn-glycerol (dihexadecanoyl, n-C16:0) + ATP -> ADP + H+ + 1,2-dihexadecanoyl-sn-glycerol 3-phosphate  (default)
   MetaNetX MNXR97094

153. CDP-diacylglycerol synthetase (n-C16:0), EC 2.7.7.41
   CTP + H+ + 1,2-dihexadecanoyl-sn-glycerol 3-phosphate -> CDP-1,2-dihexadecanoylglycerol + Diphosphate  (default)
   Genes: I6I11_04010 or I6I11_04135
   MetaNetX MNXR97157

154. Phosphatidylglycerol synthase (n-C16:0), EC 2.7.8.5
   CDP-1,2-dihexadecanoylglycerol + Glycerol 3-phosphate -> CMP + Phosphatidylglycerophosphate (dihexadecanoyl, n-C16:0)  (default)
   Genes: I6I11_03905
   MetaNetX MNXR102592

155. Phosphatidylglycerophosphate transport via ABC system (n-C16:0, periplasm)
   ATP + H2O + Phosphatidylglycerophosphate (dihexadecanoyl, n-C16:0) -> ADP + H+ + Phosphatidylglycerophosphate (dihexadecanoyl, n-C16:0) + Phosphate  (default)
   Genes: I6I11_02695 or I6I11_05555
   MetaNetX MNXR102553

156. Phosphatidylglycerol phosphate phosphatase (periplasm, n-C16:0), EC 3.1.3.27
   H2O + Phosphatidylglycerophosphate (dihexadecanoyl, n-C16:0) -> Phosphatidylglycerol (dihexadecanoyl, n-C16:0) + Phosphate + H+  (default)
   MetaNetX MNXR102563

157. Phosphatidylglycerol phosphate phosphatase (n-C16:0), EC 3.1.3.27
   H2O + Phosphatidylglycerophosphate (dihexadecanoyl, n-C16:0) -> Phosphatidylglycerol (dihexadecanoyl, n-C16:0) + Phosphate + H+  (default)
   Genes: I6I11_05310
   MetaNetX MNXR102563

158. Phosphatidylglycerol transport via ABC system (n-C16:0, periplasm)
   ATP + H2O + Phosphatidylglycerol (dihexadecanoyl, n-C16:0) -> ADP + H+ + Phosphatidylglycerol (dihexadecanoyl, n-C16:0) + Phosphate  (default)
   Genes: I6I11_02695 or I6I11_05555
   MetaNetX MNXR102519

159. Phosphatidate transport via ABC system (n-C16:0, periplasm)
   ATP + H2O + 1,2-dihexadecanoyl-sn-glycerol 3-phosphate -> ADP + H+ + 1,2-dihexadecanoyl-sn-glycerol 3-phosphate + Phosphate  (default)
   Genes: I6I11_02695 or I6I11_05555
   MetaNetX MNXR102307

160. Cardiolipin synthase (periplasmic, n-C16:1)
   2 Phosphatidylglycerol (dihexadec-9-enoyl, n-C16:1) <-> Cardiolipin (tetrahexadec-9-enoyl, n-C16:1) + Glycerol  (default)
   Genes: I6I11_07165
   MetaNetX MNXR96786

161. Cardiolipin hydrolase (periplasm, n-C16:1)
   Cardiolipin (tetrahexadec-9-enoyl, n-C16:1) + H2O -> 1,2-dihexadec-9-enoyl-sn-glycerol 3-phosphate + Phosphatidylglycerol (dihexadec-9-enoyl, n-C16:1)  (default)
   MetaNetX MNXR96778

162. Phosphatidate phosphatase (periplasmic, n-C16:1)
   H2O + 1,2-dihexadec-9-enoyl-sn-glycerol 3-phosphate -> 1,2-Diacyl-sn-glycerol (dihexadec-9-enoyl, n-C16:1) + Phosphate + H+  (default)
   MetaNetX MNXR102353

163. 1,2 diacylglycerol transport via flipping (periplasm to cytoplasm, n-C16:1)
   1,2-Diacyl-sn-glycerol (dihexadec-9-enoyl, n-C16:1) (12dgr161_p) -> 1,2-Diacyl-sn-glycerol (dihexadec-9-enoyl, n-C16:1) (12dgr161_c)  (default)
   MetaNetX MNXR94679

164. Diacylglycerol kinase (n-C16:1)
   1,2-Diacyl-sn-glycerol (dihexadec-9-enoyl, n-C16:1) + ATP -> ADP + 1,2-dihexadec-9-enoyl-sn-glycerol 3-phosphate  (default)
   MetaNetX MNXR97097

165. CDP-diacylglycerol synthetase (n-C16:1), EC 2.7.7.41
   CTP + 1,2-dihexadec-9-enoyl-sn-glycerol 3-phosphate -> CDP-1,2-dihexadec-9-enoylglycerol + Diphosphate  (default)
   Genes: I6I11_04010
   MetaNetX MNXR97159

166. Phosphatidylglycerol synthase (n-C16:1), EC 2.7.8.5
   CDP-1,2-dihexadec-9-enoylglycerol + Glycerol 3-phosphate -> CMP + Phosphatidylglycerophosphate (dihexadec-9-enoyl, n-C16:1)  (default)
   MetaNetX MNXR102594

167. Phosphatidylglycerophosphate transport via ABC system (n-C16:1, periplasm)
   ATP + H2O + Phosphatidylglycerophosphate (dihexadec-9-enoyl, n-C16:1) -> ADP + H+ + Phosphatidylglycerophosphate (dihexadec-9-enoyl, n-C16:1) + Phosphate  (default)
   Genes: I6I11_02695 or I6I11_05555
   MetaNetX MNXR102554

168. Phosphatidylglycerol phosphate phosphatase (periplasm, n-C16:1), EC 3.1.3.27
   H2O + Phosphatidylglycerophosphate (dihexadec-9-enoyl, n-C16:1) -> Phosphatidylglycerol (dihexadec-9-enoyl, n-C16:1) + Phosphate + H+  (default)
   MetaNetX MNXR102565

169. Phospholipase A1 (phosphatidylglycerol, n-C16:1) (periplasm)
   H2O + Phosphatidylglycerol (dihexadec-9-enoyl, n-C16:1) -> 2-Acyl-sn-glycero-3-phosphoglycerol (n-C16:1) + H+ + Hexadecenoate (n-C16:1)  (default)
   MetaNetX MNXR102985

170. 2-Acyl-sn-glycero-3-phosphoglycerol (n-C16:1) transporter via facilitated diffusion (periplasm)
   2-Acyl-sn-glycero-3-phosphoglycerol (n-C16:1) (2agpg161_p) -> 2-Acyl-sn-glycero-3-phosphoglycerol (n-C16:1) (2agpg161_c)  (default)
   MetaNetX MNXR94768

171. 2-acyl-glycerophospho-glycerol acyltransferase (n-C16:1)
   2-Acyl-sn-glycero-3-phosphoglycerol (n-C16:1) + ATP + Hexadecenoate (n-C16:1) -> AMP + Phosphatidylglycerol (dihexadec-9-enoyl, n-C16:1) + Diphosphate  (default)
   MetaNetX MNXR94775

172. Phosphatidylglycerol transport via ABC system (n-C16:1, periplasm)
   ATP + H2O + Phosphatidylglycerol (dihexadec-9-enoyl, n-C16:1) -> ADP + H+ + Phosphatidylglycerol (dihexadec-9-enoyl, n-C16:1) + Phosphate  (default)
   Genes: I6I11_02695 or I6I11_05555
   MetaNetX MNXR102520

173. Fatty-acid-CoA ligase (hexadecenoate transport via vectoral Co-A coupling)
   ATP + CoA + H+ + Hexadecenoate (n-C16:1) -> AMP + H+ + Hexadecenoyl-CoA (n-C16:1CoA) + Diphosphate  (default)
   Genes: I6I11_10825 or I6I11_10835
   MetaNetX MNXR99158

174. Acyl CoA dehydrogenase  cis hexadec 9 enoyl CoA
   FAD + Hexadecenoyl-CoA (n-C16:1CoA) <-> FADH2 + (E)-hexadec-2-enoyl-CoA + 2 H+  (default)

175. 3 hydroxyacyl CoA dehydratase  3 hydroxy  9Z  hexadecenyl CoA
   S 3 hydroxy 9Z hexadecenyl CoA <-> H2O + (E)-hexadec-2-enoyl-CoA  (default)
   Genes: I6I11_00350

176. 3-cis-2-trans-enoyl-CoA isomerase, EC 5.3.3.8
   Hexadecenoyl-CoA (n-C16:1CoA) <-> Trans-Hexadec-2-enoyl-CoA  (default)
   Genes: I6I11_08685 or I6I11_08695
   MetaNetX MNXR96941

177. Fatty-acid-CoA thioesterase (hexadecenoate)
   H2O + Hexadecenoyl-CoA (n-C16:1CoA) -> CoA + H+ + Hexadecenoate (n-C16:1)  (default)
   Genes: I6I11_03225 or I6I11_06695
   MetaNetX MNXR99132

178. 2-acyl-glycerophospho-ethanolamine acyltransferase (n-C16:1)
   2-Acyl-sn-glycero-3-phosphoethanolamine (n-C16:1) + ATP + Hexadecenoate (n-C16:1) -> AMP + Phosphatidylethanolamine (dihexadec-9enoyl, n-C16:1) + Diphosphate  (default)
   MetaNetX MNXR94761

179. Phosphatidylethanolamine transport via ABC system (n-C16:1, periplasm)
   ATP + H2O + Phosphatidylethanolamine (dihexadec-9enoyl, n-C16:1) -> ADP + H+ + Phosphatidylethanolamine (dihexadec-9enoyl, n-C16:1) + Phosphate  (default)
   Genes: I6I11_02695 or I6I11_05555
   MetaNetX MNXR102445

180. Phospholipase A1 (phosphatidylethanolamine, n-C16:1) (periplasm)
   H2O + Phosphatidylethanolamine (dihexadec-9enoyl, n-C16:1) -> 2-Acyl-sn-glycero-3-phosphoethanolamine (n-C16:1) + H+ + Hexadecenoate (n-C16:1)  (default)
   MetaNetX MNXR102978

181. 2-Acyl-sn-glycero-3-phosphoethanolamine (n-C16:1) transporter via facilitated diffusion (periplasm)
   2-Acyl-sn-glycero-3-phosphoethanolamine (n-C16:1) (2agpe161_p) -> 2-Acyl-sn-glycero-3-phosphoethanolamine (n-C16:1) (2agpe161_c)  (default)
   MetaNetX MNXR94754

182. Fatty acid  CoA ligase  hexadecenoate
   ATP + CoA + Hexadecenoate (n-C16:1) -> AMP + Hexadecenoyl-CoA (n-C16:1CoA) + Diphosphate  (default)
   Genes: I6I11_10835
   MetaNetX MNXR99156

183. FAO11
   ATP + 8 CoA + 6 FAD + 7 H2O + Hexadecenoate (n-C16:1) + 7 NAD+ -> 8 Acetyl-CoA + AMP + 6 FADH2 + 19 H+ + 7 NADH + Diphosphate  (default)
   Genes: I6I11_08700 and I6I11_00375 and I6I11_00340
   MetaNetX MNXR99247

184. B-ketoacyl synthetase (n-C18:1)
   Acetyl-CoA + 22 H+ + 8 Malonyl CoA + 15 NADPH -> 8 CO2 + 9 CoA + 7 H2O + 15 NADP+ + Octadecenoate (n-C18:1)  (default)
   Genes: I6I11_05885
   MetaNetX MNXR100915

185. 2-acyl-glycerophospho-glycerol acyltransferase (n-C18:1)
   2-Acyl-sn-glycero-3-phosphoglycerol (n-C18:1) + ATP + Octadecenoate (n-C18:1) -> AMP + Phosphatidylglycerol (dioctadec-11-enoyl, n-C18:1) + Diphosphate  (default)
   MetaNetX MNXR94777

186. Phosphatidylglycerol transport via ABC system (n-C18:1, periplasm)
   ATP + H2O + Phosphatidylglycerol (dioctadec-11-enoyl, n-C18:1) -> ADP + H+ + Phosphatidylglycerol (dioctadec-11-enoyl, n-C18:1) + Phosphate  (default)
   Genes: I6I11_02695 or I6I11_05555
   MetaNetX MNXR102524

187. Cardiolipin synthase (periplasmic, n-C18:1)
   2 Phosphatidylglycerol (dioctadec-11-enoyl, n-C18:1) <-> Cardiolipin (tetraoctadec-11-enoyl, n-C18:1) + Glycerol  (default)
   Genes: I6I11_07165
   MetaNetX MNXR96788

188. Cardiolipin hydrolase (periplasm, n-C18:1)
   Cardiolipin (tetraoctadec-11-enoyl, n-C18:1) + H2O -> 1,2-dioctadec-11-enoyl-sn-glycerol 3-phosphate + Phosphatidylglycerol (dioctadec-11-enoyl, n-C18:1)  (default)
   MetaNetX MNXR96780

189. Phosphatidate phosphatase (periplasmic, n-C18:1)
   H2O + 1,2-dioctadec-11-enoyl-sn-glycerol 3-phosphate -> 1,2-Diacyl-sn-glycerol (dioctadec-11-enoyl, n-C18:1) + Phosphate + H+  (default)
   MetaNetX MNXR102356

190. 1,2 diacylglycerol transport via flipping (periplasm to cytoplasm, n-C18:1)
   1,2-Diacyl-sn-glycerol (dioctadec-11-enoyl, n-C18:1) (12dgr181_p) -> 1,2-Diacyl-sn-glycerol (dioctadec-11-enoyl, n-C18:1) (12dgr181_c)  (default)
   MetaNetX MNXR94681

191. Diacylglycerol kinase (n-C18:1)
   1,2-Diacyl-sn-glycerol (dioctadec-11-enoyl, n-C18:1) + ATP -> ADP + 1,2-dioctadec-11-enoyl-sn-glycerol 3-phosphate  (default)
   MetaNetX MNXR97100

192. CDP-diacylglycerol synthetase (n-C18:1), EC 2.7.7.41
   CTP + 1,2-dioctadec-11-enoyl-sn-glycerol 3-phosphate -> CDP-1,2-dioctadec-11-enoylglycerol + Diphosphate  (default)
   Genes: I6I11_04010
   MetaNetX MNXR97161

193. Phosphatidylglycerol synthase (n-C18:1), EC 2.7.8.5
   CDP-1,2-dioctadec-11-enoylglycerol + Glycerol 3-phosphate + 2 H+ -> CMP + Phosphatidylglycerophosphate (dioctadec-11-enoyl, n-C18:1)  (default)
   MetaNetX MNXR102596

194. Phosphatidylglycerophosphate transport via ABC system (n-C18:1, periplasm)
   ATP + H2O + Phosphatidylglycerophosphate (dioctadec-11-enoyl, n-C18:1) -> ADP + H+ + Phosphatidylglycerophosphate (dioctadec-11-enoyl, n-C18:1) + Phosphate  (default)
   Genes: I6I11_02695 or I6I11_05555
   MetaNetX MNXR102558

195. Phosphatidylglycerol phosphate phosphatase (periplasm, n-C18:1), EC 3.1.3.27
   H2O + Phosphatidylglycerophosphate (dioctadec-11-enoyl, n-C18:1) -> Phosphatidylglycerol (dioctadec-11-enoyl, n-C18:1) + Phosphate + 3 H+  (default)
   MetaNetX MNXR102567

196. Phospholipase A1 (phosphatidylglycerol, n-C18:1) (periplasm)
   H2O + Phosphatidylglycerol (dioctadec-11-enoyl, n-C18:1) -> 2-Acyl-sn-glycero-3-phosphoglycerol (n-C18:1) + H+ + Octadecenoate (n-C18:1)  (default)
   MetaNetX MNXR102987

197. 2-Acyl-sn-glycero-3-phosphoglycerol (n-C18:1) transporter via facilitated diffusion (periplasm)
   2-Acyl-sn-glycero-3-phosphoglycerol (n-C18:1) (2agpg181_p) -> 2-Acyl-sn-glycero-3-phosphoglycerol (n-C18:1) (2agpg181_c)  (default)
   MetaNetX MNXR94770

198. Fatty-acid-CoA ligase (octadecenoate transport via vectoral Co-A coupling)
   ATP + CoA + H+ + Octadecenoate (n-C18:1) -> AMP + H+ + Octadecenoyl-CoA (n-C18:1CoA) + Diphosphate  (default)
   Genes: I6I11_10825 or I6I11_10835
   MetaNetX MNXR99173

199. 3-cis-2-trans-enoyl-CoA isomerase, EC 5.3.3.8
   Octadecenoyl-CoA (n-C18:1CoA) <-> Trans-Octadec-2-enoyl-CoA  (default)
   Genes: I6I11_08685 or I6I11_08695
   MetaNetX MNXR96942

200. 3-hydroxyacyl-CoA dehydratase (3-hydroxyoctadecanoyl-CoA), EC 4.2.1.134, 4.2.1.17
   (S)-3-Hydroxyoctadecanoyl-CoA <-> H2O + Trans-Octadec-2-enoyl-CoA  (default)
   Genes: I6I11_08685 or I6I11_08695 or I6I11_00350
   MetaNetX MNXR97893

201. Fatty-acid-CoA thioesterase (octadecenoate)
   H2O + Octadecenoyl-CoA (n-C18:1CoA) -> CoA + H+ + Octadecenoate (n-C18:1)  (default)
   Genes: I6I11_03225
   MetaNetX MNXR99134

202. Fatty acid  CoA ligase  octadecenoate
   ATP + CoA + Octadecenoate (n-C18:1) -> AMP + Octadecenoyl-CoA (n-C18:1CoA) + Diphosphate  (default)
   Genes: I6I11_10835
   MetaNetX MNXR99168

203. FAO10
   ATP + 9 CoA + 7 FAD + 8 H2O + 8 NAD+ + Octadecenoate (n-C18:1) -> 9 Acetyl-CoA + AMP + 7 FADH2 + 22 H+ + 8 NADH + Diphosphate  (default)
   Genes: I6I11_08700 and I6I11_00375 and I6I11_00340
   MetaNetX MNXR99246

204. B-ketoacyl synthetase (n-C14:0), EC 2.3.1.41
   Acetyl-CoA + 17 H+ + 6 Malonyl CoA + 12 NADPH -> 6 CO2 + 7 CoA + 5 H2O + 12 NADP+ + Tetradecanoate (n-C14:0)  (default)
   Genes: I6I11_05885
   MetaNetX MNXR100917

205. Fatty acid synthase  n C160, EC 2.3.1.85
   3 H+ + Malonyl CoA + 2 NADPH + Tetradecanoate (n-C14:0) -> CO2 + CoA + H2O + Hexadecanoate (n-C16:0) + 2 NADP+  (default)
   Genes: I6I11_06700 or I6I11_06230
   MetaNetX MNXR99396

206. Fatty acid oxidation (n-C16:0)
   ATP + 8 CoA + 7 FAD + 7 H2O + Hexadecanoate (n-C16:0) + 7 NAD+ -> 8 Acetyl-CoA + AMP + 7 FADH2 + 21 H+ + 7 NADH + Diphosphate  (default)
   Genes: I6I11_08700 and I6I11_00375 and I6I11_00340
   MetaNetX MNXR99257

207. B-ketoacyl synthetase (n-C16:1)
   Acetyl-CoA + 19 H+ + 7 Malonyl CoA + 13 NADPH -> 7 CO2 + 8 CoA + 6 H2O + Hexadecenoate (n-C16:1) + 13 NADP+  (default)
   Genes: I6I11_05885
   MetaNetX MNXR100923

208. B-ketoacyl synthetase (palmitate, n-C16:0), EC 2.3.1.41, 2.3.1.85
   Acetyl-CoA + 20 H+ + 7 Malonyl CoA + 14 NADPH -> 7 CO2 + 8 CoA + 6 H2O + Hexadecanoate (n-C16:0) + 14 NADP+  (default)
   Genes: I6I11_05885
   MetaNetX MNXR100924

209. Fatty acid synthase  n C180, EC 2.3.1.85
   3 H+ + Hexadecanoate (n-C16:0) + Malonyl CoA + 2 NADPH -> CO2 + CoA + H2O + 2 NADP+ + Octadecanoate (n-C18:0)  (default)
   Genes: I6I11_06700 or I6I11_06230
   MetaNetX MNXR99402

210. Fatty acid oxidation (octadecanoate)
   ATP + 9 CoA + 8 FAD + 8 H2O + 8 NAD+ + Octadecanoate (n-C18:0) -> 9 Acetyl-CoA + AMP + 8 FADH2 + 24 H+ + 8 NADH + Diphosphate  (default)
   Genes: I6I11_08700 and I6I11_00375 and I6I11_00340
   MetaNetX MNXR99259

211. Mycothiol synthase
   Acetyl-CoA + Cys-1D-myo-inositol 2-deoxy-D-glucopyranoside -> CoA + Mycothiol (reduced) + H+  (default)
   Genes: I6I11_06645
   MetaNetX MNXR101740

212. BMNMSHS
   Bimane + Mycothiol (reduced) -> Bimane conjugated mycothiol (mtb) + 2 H+  (default)
   MetaNetX MNXR96312

213. MSHAMID
   Bimane conjugated mycothiol (mtb) + H2O -> Acetyl-cystine-bimane + 1D-myo-inositol 2-deoxy-D-glucopyranoside  (default)
   Genes: I6I11_00640
   MetaNetX MNXR101738

214. ACYSBMNt
   Acetyl-cystine-bimane (acysbmn_c) <-> Acetyl-cystine-bimane (acysbmn_e)  (default)
   MetaNetX MNXR95428

215. Cys-1D-myo-inositol 2-deoxy-D-glucopyranoside synthase
   ATP + L-Cysteine + 1D-myo-inositol 2-deoxy-D-glucopyranoside -> AMP + Cys-1D-myo-inositol 2-deoxy-D-glucopyranoside + H+ + Diphosphate  (default)
   Genes: I6I11_02425
   MetaNetX MNXR96721

216. MYCTR
   2 Mycothiol (reduced) + NADP+ <-> H+ + Mycothiol (oxidized - dimer) + NADPH  (default)
   Genes: I6I11_04090
   MetaNetX MNXR101792

217. MYCTR2
   Oxidized glutathione + 2 Mycothiol (reduced) -> 2 Reduced glutathione + Mycothiol (oxidized - dimer)  (default)
   Genes: I6I11_04090
   MetaNetX MNXR101793

218. Glutaredoxin reductase, EC 1.8.4.2
   Glutaredoxin (oxidized) + 2 Reduced glutathione -> Glutaredoxin (reduced) + Oxidized glutathione  (default)
   MetaNetX MNXR100431

219. Ribonucleoside-diphosphate reductase (ADP) (glutaredoxin)
   ADP + Glutaredoxin (reduced) -> DADP + Glutaredoxin (oxidized) + H2O  (default)
   Genes: I6I11_07735 or (I6I11_07735 and I6I11_05915) or (I6I11_07735 and I6I11_06390) or (I6I11_05920 and I6I11_06390) or (I6I11_06380 and I6I11_06390)
   MetaNetX MNXR104061

220. Ribonucleoside-diphosphate reductase (GDP) (glutaredoxin)
   GDP + Glutaredoxin (reduced) -> DGDP + Glutaredoxin (oxidized) + H2O  (default)
   Genes: I6I11_07735 or (I6I11_07735 and I6I11_05915) or (I6I11_07735 and I6I11_06390) or (I6I11_05920 and I6I11_06390) or (I6I11_06380 and I6I11_06390)
   MetaNetX MNXR104063

221. Ribonucleoside-diphosphate reductase (CDP) (glutaredoxin)
   CDP + Glutaredoxin (reduced) -> DCDP + Glutaredoxin (oxidized) + H2O  (default)
   Genes: I6I11_07735 or (I6I11_07735 and I6I11_05915) or (I6I11_07735 and I6I11_06390) or (I6I11_05920 and I6I11_06390) or (I6I11_06380 and I6I11_06390)
   MetaNetX MNXR104065

222. Ribonucleoside-diphosphate reductase (UDP) (glutaredoxin)
   Glutaredoxin (reduced) + UDP -> DUDP + Glutaredoxin (oxidized) + H2O  (default)
   Genes: I6I11_07735 or (I6I11_07735 and I6I11_05915) or (I6I11_07735 and I6I11_06390) or (I6I11_05920 and I6I11_06390) or (I6I11_06380 and I6I11_06390)
   MetaNetX MNXR104067

223. Glutathione export via ABC system (cytoplasm to periplasm)
   ATP + Reduced glutathione + H2O -> ADP + Reduced glutathione + H+ + Phosphate  (default)
   Genes: I6I11_02695
   Rhea 29787, 29788; MetaNetX MNXR100447

224. Reduced glutathione via ABC system (periplasm)
   ATP + Reduced glutathione + H2O -> ADP + Reduced glutathione + H+ + Phosphate  (default)
   Genes: (I6I11_10375 and I6I11_10380 and I6I11_05585) or (I6I11_10375 and I6I11_10390 and I6I11_05585 and I6I11_05590)
   Rhea 29787, 29788; MetaNetX MNXR100448

225. Fatty acid synthase  n C181
   4 H+ + Hexadecanoate (n-C16:0) + Malonyl CoA + 3 NADPH + O2 -> CO2 + CoA + 3 H2O + 3 NADP+ + Octadecenoate (n-C18:1)  (default)
   Genes: I6I11_06230
   MetaNetX MNXR99406

226. Fatty acid synthase  n C161
   4 H+ + Malonyl CoA + 3 NADPH + O2 + Tetradecanoate (n-C14:0) -> CO2 + CoA + 3 H2O + Hexadecenoate (n-C16:1) + 3 NADP+  (default)
   Genes: I6I11_06230
   MetaNetX MNXR99400

227. Phosphatidate transport via ABC system (n-C18:1, periplasm)
   ATP + H2O + 1,2-dioctadec-11-enoyl-sn-glycerol 3-phosphate -> ADP + H+ + 1,2-dioctadec-11-enoyl-sn-glycerol 3-phosphate + Phosphate  (default)
   Genes: I6I11_02695 or I6I11_05555
   MetaNetX MNXR102310

228. Glycerol transport via channel (periplasm)
   Glycerol (glyc_c) <-> Glycerol (glyc_p)  (default)
   Genes: none (spontaneous)
   Rhea 29675, 29676; MetaNetX MNXR100343

229. Phosphatidate transport via ABC system (n-C16:1, periplasm)
   ATP + H2O + 1,2-dihexadec-9-enoyl-sn-glycerol 3-phosphate -> ADP + H+ + 1,2-dihexadec-9-enoyl-sn-glycerol 3-phosphate + Phosphate  (default)
   Genes: I6I11_02695 or I6I11_05555
   MetaNetX MNXR102308

230. Phospholipase A1 (phosphatidate, n-C16:1) (periplasm)
   H2O + 1,2-dihexadec-9-enoyl-sn-glycerol 3-phosphate -> 2-hexadec-9-enoyl-sn-glycerol 3-phosphate + Hexadecenoate (n-C16:1) + H+  (default)
   MetaNetX MNXR102971

231. 2-Acyl-sn-glycero-3-phosphatidate (n-C16:1) transporter via facilitated diffusion (periplasm)
   2-hexadec-9-enoyl-sn-glycerol 3-phosphate (2hdec9eg3p_p) -> 2-hexadec-9-enoyl-sn-glycerol 3-phosphate (2hdec9eg3p_c)  (default)
   MetaNetX MNXR94747

232. Lysophospholipase L2 (2-acylglycerophosphotidate, n-C16:1)
   2-hexadec-9-enoyl-sn-glycerol 3-phosphate + H2O -> Glycerol 3-phosphate + 2 H+ + Hexadecenoate (n-C16:1)  (default)
   MetaNetX MNXR101166

233. Glycerol-3-phosphate acyltransferase (C16:1), EC 2.3.1.15
   Glycerol 3-phosphate + Cis-hexadec-9-enoyl-[acyl-carrier protein] (n-C16:1) -> 1-hexadec-9-enoyl-sn-glycerol 3-phosphate + Acyl carrier protein  (default)
   MetaNetX MNXR99859

234. Glycerol-3-phosphate dehydrogenase (ubiquinone-8)
   Glycerol 3-phosphate + Ubiquinone-8 -> Dihydroxyacetone phosphate + Ubiquinol-8  (default)
   Genes: I6I11_08165
   Rhea 28751, 28752; MetaNetX MNXR99880

235. Alkaline phosphatase, EC 3.1.3.1, 3.1.3.2
   Dihydroxyacetone phosphate + H2O -> Dihydroxyacetone + Phosphate  (default)
   Genes: I6I11_02435 or I6I11_02390
   Rhea 51728, 51729; KEGG R01010; MetaNetX MNXR95764

236. PDBL_3
   Dihydroxyacetone phosphate + L-Glutamine + D-Ribulose 5-phosphate -> L-Glutamate + 3 H2O + H+ + Phosphate + Pyridoxal 5'-phosphate  (default)
   Genes: I6I11_12100 and I6I11_12105

237. Pyridoxal 5-phosphate synthase, EC 4.3.3.6
   Glyceraldehyde 3-phosphate + L-Glutamine + D-Ribulose 5-phosphate <-> L-Glutamate + 3 H2O + H+ + Phosphate + Pyridoxal 5'-phosphate  (default)
   Genes: I6I11_12100 and I6I11_12105
   KEGG R07456; MetaNetX MNXR103369

238. PDBL_4
   Dihydroxyacetone phosphate + L-Glutamine + Alpha-D-Ribose 5-phosphate -> L-Glutamate + 3 H2O + H+ + Phosphate + Pyridoxal 5'-phosphate  (default)
   Genes: I6I11_12100 and I6I11_12105

239. Glycine betaine CoA thioesterase
   Glycine betaine coenzyme A + H2O -> CoA + Glycine betaine + H+  (default)

240. Glycine betaine transport via proton antiport (periplasm)
   Glycine betaine (glyb_c) + H+ (h_p) -> Glycine betaine (glyb_p) + H+ (h_c)  (default)

241. Glycine betaine transport via ABC system (periplasm)
   ATP + Glycine betaine + H2O -> ADP + Glycine betaine + H+ + Phosphate  (default)
   Genes: I6I11_03410
   Rhea 32783, 32784; MetaNetX MNXR100314

242. SR5
   Glycine betaine + Phosphate + Reduced thioredoxin + H+ -> Acetyl phosphate + H2O + Trimethylamine + Oxidized thioredoxin  (default)

243. TMAMt
   Trimethylamine (tma_e) <-> Trimethylamine (tma_c)  (default)

244. Thioredoxin reductase (NADPH), EC 1.6.4.5, 1.8.1.9
   H+ + NADPH + Oxidized thioredoxin -> NADP+ + Reduced thioredoxin  (default)
   Genes: I6I11_08370 or I6I11_09105 or I6I11_09110
   KEGG R02016; MetaNetX MNXR104766

245. Phosphoadenylyl selenate reductase  thioredoxin
   3'-Phosphoadenylylselenate + Reduced thioredoxin -> 2 H+ + Adenosine 3',5'-bisphosphate + Selenite + Oxidized thioredoxin  (default)
   Genes: I6I11_08370 or I6I11_09110

246. 3',5'-bisphosphate nucleotidase, EC 3.1.3.7, 3.1.3.97
   H2O + Adenosine 3',5'-bisphosphate -> AMP + Phosphate  (default)
   Genes: I6I11_13500
   Rhea 10040, 10041; KEGG R00188; MetaNetX MNXR96321

247. Selenite transport via diffusion, cytosol
   Selenite (slnt_e) <-> Selenite (slnt_c)  (default)
   Rhea 34891, 34892; MetaNetX MNXR104325

248. Cysteine synthase  Thiosulfate, EC 2.5.1.47, 2.5.1.49, 4.2.99.8
   O-Acetyl-L-serine + Reduced thioredoxin + Thiosulfate -> Acetate + L-Cysteine + 2 H+ + Sulfite + Oxidized thioredoxin  (default)
   KEGG R04859; MetaNetX MNXR95636

249. Thiazole phosphate synthesis
   ATP + L-Cysteine + 1-deoxy-D-xylulose 5-phosphate + L-Tyrosine -> 4-Hydroxy-benzyl alcohol + 4-Methyl-5-(2-phosphoethyl)-thiazole + L-Alanine + AMP + CO2 + H2O + H+ + Diphosphate  (default)
   Genes: I6I11_00705 or I6I11_04230
   MetaNetX MNXR104858

250. MNXR68734
   4-Hydroxy-benzyl alcohol (4hba_e) <-> 4-Hydroxy-benzyl alcohol (4hba_c)  (default)

251. Thiazole synthesis from xylulose
   L-Cysteine + 1-deoxy-D-xylulose + Oxidized ferredoxin + L-Tyrosine -> 4-Hydroxy-benzyl alcohol + 4-Methyl-5-(2-hydroxyethyl)-thiazole + CO2 + Reduced ferredoxin + H2O + 2 H+ + Ammonium + Pyruvate  (default)
   Genes: I6I11_04220
   MetaNetX MNXR104863

252. Hydroxyethylthiazole kinase
   4-Methyl-5-(2-hydroxyethyl)-thiazole + ATP -> 4-Methyl-5-(2-phosphoethyl)-thiazole + ADP + H+  (default)

253. HMEDS
   2-C-methyl-D-erythritol 2,4-cyclodiphosphate + 2 Reduced ferredoxin + 6 H+ -> 2 Oxidized ferredoxin + H2O + (2E)-4-hydroxy-3-methylbut-2-en-1-yl diphosphate  (default)
   Genes: I6I11_04105

254. MNXR84838
   2-Oxoglutarate + CoA + 2 Oxidized ferredoxin -> CO2 + 2 Reduced ferredoxin + 3 H+ + Succinyl-CoA  (default)
   Genes: I6I11_01090

255. MECDPDH4E
   2-C-methyl-D-erythritol 2,4-cyclodiphosphate + Reduced ferredoxin + 4 H+ <-> Oxidized ferredoxin + 1-hydroxy-2-methyl-2-(E)-butenyl 4-diphosphate + H2O  (default)

256. 1-hydroxy-2-methyl-2-(E)-butenyl 4-diphosphate reductase (dmpp), EC 1.17.1.2
   1-hydroxy-2-methyl-2-(E)-butenyl 4-diphosphate + NADH -> Dimethylallyl diphosphate + H2O + NAD+ + 2 H+  (default)
   Genes: I6I11_00765 or I6I11_02950
   MetaNetX MNXR97524

257. 1-hydroxy-2-methyl-2-(E)-butenyl 4-diphosphate reductase (ipdp), EC 1.17.1.2
   1-hydroxy-2-methyl-2-(E)-butenyl 4-diphosphate + NADH -> H2O + Isopentenyl diphosphate + NAD+ + 2 H+  (default)
   Genes: I6I11_02950
   MetaNetX MNXR100874

258. DCPDPS
   Farnesyl diphosphate + 7 Isopentenyl diphosphate + H+ -> (E,E,E,E,E,E,E,Z,Z) Decaprenyl diphosphate + 7 Diphosphate  (default)
   MetaNetX MNXR97190

259. UDPDPS2
   (E,E,E,E,E,E,E,Z,Z) Decaprenyl diphosphate + Isopentenyl diphosphate -> Diphosphate + Undecaprenyl diphosphate  (default)
   Genes: I6I11_05395
   MetaNetX MNXR105053

260. Undecaprenyl-diphosphatase
   H2O + Undecaprenyl diphosphate -> H+ + Phosphate + Undecaprenyl phosphate  (default)
   Genes: I6I11_02420
   Rhea 17069, 17070; MetaNetX MNXR105042

261. Phospho-N-acetylmuramoyl-pentapeptide-transferase (meso-2,6-diaminopimelate), EC 2.7.8.13
   Undecaprenyl phosphate + UDP-N-acetylmuramoyl-L-alanyl-D-glutamyl-meso-2,6-diaminopimeloyl-D-alanyl-D-alanine -> Undecaprenyl-diphospho-N-acetylmuramoyl-L-alanyl-D-glutamyl-meso-2,6-diaminopimeloyl-D-alanyl-D-alanine + UMP + H+  (default)
   Genes: I6I11_04685
   MetaNetX MNXR102373

262. IPDPUDCT
   Geranylgeranyl diphosphate + 7 Isopentenyl diphosphate + H+ -> 7 Diphosphate + Undecaprenyl diphosphate  (default)
   Genes: I6I11_05395

263. Undecaprenyl-diphosphate synthase
   All trans Decaprenyl diphosphate + Isopentenyl diphosphate + H+ -> Diphosphate + Undecaprenyl diphosphate  (default)
   Genes: I6I11_05395
   MetaNetX MNXR105052

264. 3 oxoacid CoA transferase  Succinyl CoA dehydrocarnitine
   3 dehydrocarnitine + Succinyl-CoA -> 3 dehydrocarnitine coenzyme A + Succinate  (default)

265. Succinate:fumarate antiporter (periplasm)
   Fumarate (fum_p) + Succinate (succ_c) <-> Fumarate (fum_c) + Succinate (succ_p)  (default)
   Genes: I6I11_11120 or I6I11_02455 or I6I11_02710
   Rhea 29323, 29324; MetaNetX MNXR104633

266. Succintate transport via proton symport (3 H) (periplasm)
   3 H+ (h_p) + Succinate (succ_p) -> 3 H+ (h_c) + Succinate (succ_c)  (default)
   Genes: I6I11_02455 or I6I11_02710
   MetaNetX MNXR104621

267. Succinate:malate antiporter (periplasm)
   L-Malate (mal__L_p) + Succinate (succ_c) <-> L-Malate (mal__L_c) + Succinate (succ_p)  (default)
   Genes: I6I11_11120 or I6I11_02710
   Rhea 29327, 29328; MetaNetX MNXR97456

268. Malate dehydrogenase (ubiquinone 8 as acceptor)
   L-Malate + Ubiquinone-8 -> Oxaloacetate + Ubiquinol-8  (default)
   Genes: I6I11_04080
   Rhea 29083, 29084; MetaNetX MNXR101440

269. Malate dehydrogenase (menaquinone 8 as acceptor)
   L-Malate + Menaquinone 8 -> Menaquinol 8 + Oxaloacetate  (default)
   Genes: I6I11_04080
   Rhea 29087, 29088; MetaNetX MNXR101441